Text mining of the figure suggests these Homo sapiens genes: ATG5, ATG12, ATG7, ATG16L1, ATG3, ULK1, ATG13, ATG101, UVRAG, AMBRA1, BECN1
Text mining of the figure suggests these Mus musculus genes: Atg5, Atg12, Atg7, Atg16l1, Atg3, Ulk1, Atg13, Atg101, Uvrag, Ambra1, Becn1

Caption: Autophagic Machinery. Box 1: Mechanism of autophagy. Autophagy initiates with the elongation of a precursor structure, called phagophore, surrounding cargo, to generate a double-membrane vesicle, called autophagosome [,]. Autophagosomes biogenesis is orchestrated by a subset of autophagy-related (ATG) proteins []. Upon autophagic stimuli, activation of AMPK (adenosine monophosphate (AMP)-activated protein kinase) and inhibition of mTORC1 (mammalian target of rapamycin complex 1) signaling pathway [,] leads to the activation of the ULK1/ULK2 (UNC51-like autophagy activating kinase 1/2) complex, which in turn activates the nucleation complex, including ATG13, RB1CC1 (RB1-inducible coiled-coil 1) and ATG101, which orchestrates the recruitment of further ATG proteins on the phagophore, promoting membrane elongation []. Nucleation complex phosphorylates AMBRA1 (autophagy and beclin 1 regulator 1) and BECN1 (beclin1), disrupting the inhibitory association with BCL2 (BCL2 apoptosis regulator) and allowing PI3KC3 (phosphatidylinositol 3-kinase catalytic subunit type 3) complex assembly []. The PI3KC3 complex, including the PI3KC3, PIK3R4 (PI3KC3 regulatory subunit 4), UVRAG (UV radiation resistance associated), AMBRA1 and BECN1, controls the membrane nucleation stage and initial phagophore formation []. PI3P (phosphatidylinositol 3-phosphate) that is generated by PI3K activity in the newly formed membranes, serves as a landing pad, known as omegasomes, for effector proteins such as ZFYVE1 (zinc finger FYVE-type containing 1) and WIPI2 (WD repeat domain phosphoinositide-interacting 2), to promote the formation of isolation membrane []. Elongation of the isolation membrane requires the involvement on two ubiquitin-like conjugation systems. In the first system, the protease ATG4 cleaves the precursor form of MAP1LC3A (microtubule associated protein 1 light chain 3 alpha), allowing ATG7 (E1 ubiquitin-activating enzyme) and ATG3 (E2 ubiquitin-conjugating enzyme) to catalyze the MAP1LC3A-I conjugation with phosphatidylethanolamine, to form MAP1LC3A-II [,]. At the same time, ATG12 is covalently conjugated to the ATG5 protein through the action of ATG7 and ATG10 (E2 ubiquitin-like enzyme) proteins [,]. Then, recruitment of the ATG16L1 protein (E3 ubiquitin-protein ligase) stabilizes the ATG12-ATG5 complex. ATG12-5-16L1 oligomers facilitates MAP1LC3A-II localization to the phagophore membrane, where it drives autophagosomal maturation. Once autophagosome maturation is finished, ATG4 catalyzes the reverse modification reaction of MAP1LC3A-II to MAP1LC3A-I []. Following completion and closure, the autophagosome ultimately undergoes fusion with a lysosome (A). The fusion process is regulated by lysosomal membrane and cytoskeletal proteins. Finally, the fusion results in the exposure of autophagosomal cargo to the lysosomal acid hydrolases required for degradation and recycling []. Autophagy can be classified as non-selective or cargo-specific []. Selectivity of autophagy is ensured by two groups of autophagic cargo receptors, the ubiquitin-binding type, exemplified by SQSTM1 (sequestosome-1) [] and CALCOCO2 (calcium binding and coiled-coil domain 2) [], and the trans-membrane type, exemplified by BNIP3 (BCL2 interacting protein 3) and BNIP3L (BCL2 interacting protein 3 like) [,]. Although not essential for autophagosomal biogenesis itself, receptor proteins specifically bind the cargo material and the autophagosomal membrane, acting as a bridge that promotes cargo sequestration by the nascent autophagosome [] (B).
Paper: Autophagy Roles in Genome Maintenance. Susanna Ambrosio, et al. Cancers (Basel). 2020 Jul;12(7):1793. PMC7407194, F1
Pathway figure: Autophagic Machinery
